1-hexadecanoyl-sn-glycero-3-phospho-L-serine + (9Z,12Z)-octadecadienoyl-CoA = 1-hexadecanoyl-2-(9Z,12Z-octadecadienoyl)-sn-glycero-3-phospho-L-serine + CoA
Rhea reaction RHEA:37535

Left side:
- 1-hexadecanoyl-sn-glycero-3-phospho-L-serine [1-palmitoyl-sn-glycero-3-phosphoserine(1−)]: CHEBI:75020; formula C22H43NO9P, charge -1; SMILES CCCCCCCCCCCCCCCC(=O)OC[C@@H](O)COP(=O)([O-])OC[C@H]([NH3+])C(=O)[O-]
- (9Z,12Z)-octadecadienoyl-CoA [linoleoyl-CoA(4−)]: CHEBI:57383; formula C39H62N7O17P3S, charge -4; SMILES CCCCC/C=C\C/C=C\CCCCCCCC(=O)SCCNC(=O)CCNC(=O)[C@H](O)C(C)(C)COP(=O)([O-])OP(=O)([O-])OC[C@H]1O[C@@H](n2cnc3c(N)ncnc32)[C@H](O)[C@@H]1OP(=O)([O-])[O-]
Right side:
- 1-hexadecanoyl-2-(9Z,12Z-octadecadienoyl)-sn-glycero-3-phospho-L-serine [1-palmitoyl-2-linoleoyl-sn-glycero-3-phosphoserine(1−)]: CHEBI:75031; formula C40H73NO10P, charge -1; SMILES CCCCC/C=C\C/C=C\CCCCCCCC(=O)O[C@H](COC(=O)CCCCCCCCCCCCCCC)COP(=O)([O-])OC[C@H]([NH3+])C(=O)[O-]
- CoA [coenzyme A(4−)]: CHEBI:57287; formula C21H32N7O16P3S, charge -4; SMILES CC(C)(COP(=O)([O-])OP(=O)([O-])OC[C@H]1O[C@@H](n2cnc3c(N)ncnc32)[C@H](O)[C@@H]1OP(=O)([O-])[O-])[C@@H](O)C(=O)NCCC(=O)NCCS
Reaction SMILES (left to right): CCCCCCCCCCCCCCCC(=O)OC[C@@H](O)COP(=O)([O-])OC[C@H]([NH3+])C(=O)[O-].CCCCC/C=C\C/C=C\CCCCCCCC(=O)SCCNC(=O)CCNC(=O)[C@H](O)C(C)(C)COP(=O)([O-])OP(=O)([O-])OC[C@H]1O[C@@H](N2C=NC3=C2N=CN=C3N)[C@H](O)[C@@H]1OP(=O)([O-])[O-]>>CCCCC/C=C\C/C=C\CCCCCCCC(=O)O[C@H](COC(=O)CCCCCCCCCCCCCCC)COP(=O)([O-])OC[C@H]([NH3+])C(=O)[O-].CC(C)(COP(=O)([O-])OP(=O)([O-])OC[C@H]1O[C@@H](N2C=NC3=C2N=CN=C3N)[C@H](O)[C@@H]1OP(=O)([O-])[O-])[C@@H](O)C(=O)NCCC(=O)NCCS
Status: approved, chemically balanced.
Gene Ontology function: GO:0106263 1-acylglycerophosphoserine O-acyltransferase activity
Specific form of: a 1-acyl-sn-glycero-3-phospho-L-serine + (9Z,12Z)-octadecadienoyl-CoA = 1-acyl-2-(9Z,12Z-octadecadienoyl)-sn-glycero-3-phospho-L-serine + CoA (RHEA:37567)

Enzymes curated in Swiss-Prot (4 proteins, 4 organisms):
- Homo sapiens (Human): LPCAT3, Lysophospholipid acyltransferase 5 (Q6P1A2; physiological direction left-to-right; experimental; PMID:18195019)
- Bos taurus (Bovine): LPCAT3, Lysophospholipid acyltransferase 5 (Q3SZL3; physiological direction left-to-right; by similarity)
- Mus musculus (Mouse): Lpcat3, Lysophospholipid acyltransferase 5 (Q91V01; physiological direction left-to-right; by similarity)
- Rattus norvegicus (Rat): Lpcat3, Lysophospholipid acyltransferase 5 (Q5FVN0; physiological direction left-to-right; by similarity)

Literature: PMID:18195019
